Curated chemical-gene interactions, Comparative Toxicogenomics Database
Organism: Oryctolagus cuniculus

The compound affects the expression of mRNA:
- SCN1A (PMID 28593499)

The compound results in decreased expression of protein:
- SCN1A (PMID 28593499)

The compound results in increased expression of mRNA:
- SCN5A (PMID 28593499)

The compound results in increased expression of protein:
- SCN5A (PMID 28593499)

Effects on cell and tissue processes:
- the compound results in decreased innervation, in Heart, Sinoatrial Node (PMID 28593499)
- the compound affects regulation of apoptosis involved in tissue homeostasis, in Myocytes, Cardiac (PMID 28593499)
- the compound results in decreased sinoatrial node cell development, in Heart (PMID 28593499)

Compound: Nicotine (MeSH D009538)
